Pathway figure: Very Long-Acting PARP Inhibitor Suppresses Cancer Cell Growth in DNA Repair-Deficient Tumor Models
Paper: A Very Long-Acting PARP Inhibitor Suppresses Cancer Cell Growth in DNA Repair-Deficient Tumor Models. Shaun D. Fontaine, et al. Cancer Res. ;81(4):1076-1086. PMC8670222, F1

Caption: A, Structures of the four approved PARPi. Heteroatoms compatible with covalent attachment to β-eliminative linkers are indicated in red. B, General mechanism for release of amine containing drugs mediated by β-elimination. C, Schematic showing the strategy for conjugation and mechanism of release of drugs containing poorly nucleophilic heteroatoms such as the phthalazinone of TLZ. Here, the R1 group stabilizes the carbamate favoring the β-eliminative pathway over spontaneous SN1-mediated release.
